Protein: DPF3 (double PHD fingers 3)
Species: Homo sapiens
Database: PhosphoSitePlus regulatory sites
Protein type: C2H2-type zinc finger protein
UniProt: Q92784-2

Modified sites with a known effect (1):
- S348 phosphorylation: GRRSGRGsPTADKKG | function: molecular association, regulation | process: transcription, induced | protein binding: HEY1 (induced) | note: DPF3a initiates transcription of fetal genes and promotes pathological cardiac hypertrophy. | PMID 26582913
